dolichyl-beta-D-glucosyl-phosphate dolichylphosphohydrolase
KEGG reaction R01006

Equation:
Dolichyl beta-D-glucosyl phosphate + H2O <=> Dolichyl phosphate + D-Glucose

Compounds:
* H2O (C00001, H2O)
* D-Glucose (C00031, C6H12O6)
* Dolichyl phosphate (C00110, C20H37O4P(C5H8)n)
* Dolichyl beta-D-glucosyl phosphate (C01246, C26H47O9P(C5H8)n)

Substrate-product pairs:
* Dolichyl phosphate / Dolichyl beta-D-glucosyl phosphate (RC00005)
* D-Glucose / Dolichyl beta-D-glucosyl phosphate (RC00078)

Pathways:
* N-Glycan biosynthesis (map00510)
* Metabolic pathways (map01100)

Enzymes:
* dolichylphosphate-glucose phosphodiesterase (EC 3.1.4.48)

Cross-references:
* RHEA: 13860
